# Cyanopyrazine
KEGG compound C02018
Also called: 2-Cyanopyrazine

## Properties
- Formula: C5H3N3
- Exact mass: 105.0327
- Mol weight: 105.0974

## Cross-references
- CAS: 19847-12-2
- PubChem: 5113
- ChEBI: 3982
- NIKKAJI: J62.479I
